Chromium (III) (cpd20624) in ModelSEED biochemistry

formula Cr, charge 3, mass 52.0; SMILES [Cr+3]; InChIKey BFGKITSFLPAWGI-UHFFFAOYSA-N

Synonyms: CHROMIUM ION; Chromium (III) ion; Cr(3+); Cr(III); Cr3+; chromic ion; chromium(3+); chromium(3+) ion

KEGG C19368; MetaCyc CR+3; ChEBI 49544

Formed in:
- O2 + Chromium (VI) + 2 NADH-P-OR-NOP <=> H2O2 + Chromium (III) + 2 NAD-P-OR-NOP (rxn26048)
- 2 NADPH + O2 + Chromium (VI) => 2 NADP + H2O2 + Chromium (III) (rxn37433)
- 2 NADH + O2 + Chromium (VI) => 2 NAD + H2O2 + Chromium (III) (rxn37434)
- O2 + Chromium (VI) + 2 NADH-P-OR-NOP <=> 2 H+ + O2- + Chromium (III) + 2 NAD-P-OR-NOP (rxn45611)
- 2 NADPH + O2 + Chromium (VI) => 2 NADP + 2 H+ + O2- + Chromium (III) (rxn51902)
- 2 NADH + O2 + Chromium (VI) => 2 NAD + 2 H+ + O2- + Chromium (III) (rxn51903)